Reaction: (R)-pantothenate [side 1] + 2 Na(+) [side 1] = (R)-pantothenate [side 2] + 2 Na(+) [side 2]
Mass and charge balanced. Transport between compartments.
Compounds:
- (R)-pantothenate (MNXM1371612; chebi:29032), C9H16NO5, charge -1, SMILES CC(C)(CO)[C@@H](O)C(=O)NCCC(=O)[O-]
- Na(+) (MNXM27; chebi:29101), Na, charge 1, SMILES [Na+]

The same reaction in each source database:
- BiGG: 2 Sodium [cytosol] + (R)-Pantothenate [cytosol] = 2 Sodium [extracellular] + (R)-Pantothenate [extracellular]
- Rhea: (R)-pantothenate(out) + 2 Na(+)(out) = (R)-pantothenate(in) + 2 Na(+)(in)
- VMH: 2 Sodium [extracellular] + (R)-Pantothenate [extracellular] => 2 Sodium [cytosol] + (R)-Pantothenate [cytosol]

Names: Pantothenate sodium symporter II

Source identifiers: BiGG PNTOt1, Rhea 73371, VMH HMR_9607
MetaNetX MNXR103052
